Data on one enzyme class from the literature (BRENDA) (part 2 of 9)
Reaction: arachidonate + O2 = (5Z,8Z,11Z,13E)-(15S)-15-hydroperoxyicosa-5,8,11,13-tetraenoate

Ivanov, I.; Romanov, S.; Ozdoba, C.; Holzhutter, H.G.; Myagkova, G.; Kuhn, H. Enantioselective substrate specificity of 15-lipoxygenase 1 (2004), Biochemistry, 43, 15720-15728.
Organisms: Oryctolagus cuniculus
Substrates and products: (16(R),5Z,8Z,11Z,14Z)-16-fluoroeicosa-5,8,11,14-tetraenoic acid + O2 -> ? (product: wild-type enzyme: 78% of the 15,16(R) product and 22% of the 12,16(R) product); (16(R),5Z,8Z,11Z,14Z)-16-hydroxyeicosa-5,8,11,14-tetraenoic acid + O2 -> ? (product: wild-type enzyme and mutant enzyme I593A prouce small amounts of unspecific products. Mutant enzyme F353L produces 6% of 15,16(R) product and 94% of the 12,16(R) product); (16(S),5Z,8Z,11Z,14Z)-16-fluoroeicosa-5,8,11,14-tetraenoic acid + O2 -> ? (product: wild-type enzyme: 69% of the 15,16(S) product and 31% of the 12,16(S) product); (16(S)5Z,8Z,11Z,14Z)-16-hydroxyeicosa-5,8,11,14-tetraenoic acid + O2 -> ? (product: wild-type enzyme: 93% of the 15,16(S) product and 7% of the 12,16(S) product); (17(R),5Z,8Z,11Z,14Z)-17-hydroxyeicosa-5,8,11,14-tetraenoic acid + O2 -> ? (product: wild-type enzyme: 1% of the 15,17(R) product and 99% of the 12,17(R) product); (17(S),5Z,8Z,11Z,14Z)-17-hydroxyeicosa-5,8,11,14-tetraenoic acid + O2 -> ? (product: wild-type enzyme: 3% of the 15,17(S) product and 97% of the 12,17(S) product); (18(R),5Z,8Z,11Z,14Z)-18-hydroxyeicosa-5,8,11,14-tetraenoic acid + O2 -> ? (oxygenation proceeds with little if any enantioselectivity); (18(S),5Z,8Z,11Z,14Z)-18-hydroxyeicosa-5,8,11,14-tetraenoic acid + O2 -> ? (oxygenation proceeds with little if any enantioselectivity); arachidonic acid + O2 -> (15S)-hydroperoxy-(5Z,8Z,11Z,13E)-eicosatetraenoic acid + (12S,5Z,8Z,10E,14Z)-12-hydroperoxyeicosa-5,8,10,14-tetraenoic acid (product: 93% (15S)-hydroperoxy-(5Z,8Z,11Z,13E)-eicosatetraenoic acid and 7% (12S)-hydroperoxy-(5Z,8Z,11Z,13E)-eicosatetraenoic acid)
KM: 0.00301 mM for arachidonic acid (pH 7.4, wild-type enzyme); 0.0087 mM for arachidonic acid (pH 7.4, mutant enzyme F353L); 0.0227 mM for (16(S),5Z,8Z,11Z,14Z)-16-hydroxyeicosa-5,8,11,14-tetraenoic acid (pH 7.4, mutant enzyme F353L); 0.0236 mM for (16(S),5Z,8Z,11Z,14Z)-16-hydroxyeicosa-5,8,11,14-tetraenoic acid (pH 7.4, wild-type enzyme); 0.0289 mM for (16(R),5Z,8Z,11Z,14Z)-16-hydroxyeicosa-5,8,11,14-tetraenoic acid (pH 7.4, wild-type enzyme); 0.0313 mM for (17(S),5Z,8Z,11Z,14Z)-17-hydroxyeicosa-5,8,11,14-tetraenoic acid (pH 7.4, mutant enzyme L353L); 0.0368 mM for (17(R),5Z,8Z,11Z,14Z)-17-hydroxyeicosa-5,8,11,14-tetraenoic acid (pH 7.4, mutant enzyme L353L); 0.136 mM for (16(R),5Z,8Z,11Z,14Z)-16-hydroxyeicosa-5,8,11,14-tetraenoic acid (pH 7.4, mutant enzyme F353L); 0.236 mM for (17(S),5Z,8Z,11Z,14Z)-17-hydroxyeicosa-5,8,11,14-tetraenoic acid (pH 7.4, wild-type enzyme); 0.293 mM for (17(R),5Z,8Z,11Z,14Z)-17-hydroxyeicosa-5,8,11,14-tetraenoic acid (pH 7.4, wild-type enzyme)
kcat: 0.08 s-1 for (16(R),5Z,8Z,11Z,14Z)-16-hydroxyeicosa-5,8,11,14-tetraenoic acid (pH 7.4, mutant enzyme F353L); 0.18 s-1 for (17(R),5Z,8Z,11Z,14Z)-17-hydroxyeicosa-5,8,11,14-tetraenoic acid (pH 7.4, wild-type enzyme); 0.2 s-1 for (16(S),5Z,8Z,11Z,14Z)-16-hydroxyeicosa-5,8,11,14-tetraenoic acid (pH 7.4, mutant enzyme F353L); 0.2 s-1 for (17(R),5Z,8Z,11Z,14Z)-17-hydroxyeicosa-5,8,11,14-tetraenoic acid (pH 7.4, mutant enzyme L353L); 0.24 s-1 for (17(S),5Z,8Z,11Z,14Z)-17-hydroxyeicosa-5,8,11,14-tetraenoic acid (pH 7.4, mutant enzyme L353L); 0.51 s-1 for (16(S),5Z,8Z,11Z,14Z)-16-hydroxyeicosa-5,8,11,14-tetraenoic acid (pH 7.4, wild-type enzyme); 1.24 s-1 for (17(S),5Z,8Z,11Z,14Z)-17-hydroxyeicosa-5,8,11,14-tetraenoic acid (pH 7.4, wild-type enzyme); 6.02 s-1 for arachidonic acid (pH 7.4, mutant enzyme F353L); 8.16 s-1 for arachidonic acid (pH 7.4, wild-type enzyme)
Source tissue: stroma-free hemolysis supernatant of a reticulocyte-rich blood cell suspension
Variants: F353L (the ratio of turnover-number to KM-value is 4fold lower than the value for the wild-type enzyme. The mutation strongly alters the positional specificity of the oxygenation of most substrates in favor of 12-lipoxygenation except from (16(S),5Z,8Z,11Z,14Z)-16-hydroxyeicosa-5,8,11,14-tetraenoic acid); I593A (mutation induces alterations in the stereochemical characteristics of hydroxy fatty acid oxygenation)
Cloning: the recombinant wild-type enzyme and various mutants are expressed in Escherichia coli as His-tagged fusion proteins

Gundersen, L.L.; Malterud, K.E.; Negussie, A.H.; Rise, F.; Teklu, S.; Ostby, O.B. Indolizines as novel potent inhibitors of 15-lipoxygenase (2003), Bioorg. Med. Chem., 11, 5409-5415.
Organisms: Glycine max, Oryctolagus cuniculus
Natural substrates and products: the enzyme may be involved in the development of atherosclerosis [Oryctolagus cuniculus, Glycine max]
Substrates and products: linoleic acid + O2 -> ? [Oryctolagus cuniculus, Glycine max]
Inhibitors (-): 1,2,3-triphenylindolizine-7-carbonitrile (IC50: 0.028 mM) [Glycine max]; 1-(1,3-dibenzyloxy-2-propyloxy)methoxy-2,3-diphenyl-7-indolizinecarbonitrile (IC50: 0.031 mM) [Glycine max]; 1-(1-Hydroxy-1-phenyl-ethyl)-2,3-diphenyl-indolizine-7-carbonitrile (IC50: 0.017 mM) [Glycine max]; 1-(1-hydroxyethyl)-2,3-diphenylindolizine-7-carbonitrile (IC50: 0.026 mM) [Glycine max]; 1-(2-furyl)-2,3-diphenylindolizine-7-carbonitrile (IC50: 0.024 mM) [Glycine max]; 1-(2-Methoxy-phenyl)-2,3-diphenyl-indolizine-7-carbonitrile (IC50: 0.02 mM) [Glycine max]; 1-(2-methoxyphenyl)methoxy-2,3-diphenyl-7-indolizinecarbonitrile (IC50: 0.029 mM) [Glycine max]; 1-(3-chlorophenyl)methoxy-2,3-diphenyl-7-indolizinecarbonitrile (IC50: 0.031 mM) [Glycine max]; 1-(3-Methoxy-phenyl)-2,3-diphenyl-indolizine-7-carbonitrile (IC50: 0.02 mM) [Glycine max]; 1-(4-chlorophenyl)methoxy-2,3-diphenyl-7-indolizinecarbonitrile (IC50: 0.031 mM) [Glycine max]; 1-(4-fluorophenyl)methoxy-2,3-diphenyl-7-indolizinecarbonitrile (IC50: 0.035 mM) [Glycine max]; 1-(4-Methoxy-phenyl)-2,3-diphenyl-indolizine-7-carbonitrile (IC50: 0.02 mM) [Glycine max]; 1-(4-Methoxy-phenyl)-2,3-diphenyl-indolizine-7-carbonitrile (IC50: 0.037mM) [Oryctolagus cuniculus]; 1-(4-methoxyphenyl)methoxy-2,3-diphenyl-7-indolizinecarbonitrile (IC50: 0.032 mM) [Glycine max]; 1-(4-methylphenyl)methoxy-2,3-diphenyl-7-indolizinecarbonitrile (IC50: 0.037 mM) [Glycine max]; 1-(Cyclohexyl-hydroxy-methyl)-2,3-diphenyl-indolizine-7-carbonitrile (IC50: 0.023 mM) [Glycine max]; 1-(Hydroxy-p-tolyl-methyl)-2,3-diphenyl-indolizine-7-carbonitrile (IC50: 0.022 mM) [Glycine max]; 1-(Hydroxy-phenyl-methyl)-2,3-diphenyl-indolizine-7-carbonitrile (IC50: 0.035 mM) [Glycine max]; 1-(Hydroxy-phenyl-methyl)-2,3-diphenyl-indolizine-7-carbonitrile (IC50: 0.048 mM) [Oryctolagus cuniculus]; 1-(hydroxymethyl)-2,3-diphenyl-7-indolizinecarbonitrile (IC50: 0.026 mM) [Glycine max]; 1-(hydroxymethyl)-2,3-diphenylindolizine-7-carbonitrile (IC50: 0.034 mM) [Oryctolagus cuniculus]; 1-(Methoxy-phenyl-methyl)-2,3-diphenyl-indolizine-7-carbonitrile (IC50: 0.021 mM) [Glycine max]; 1-(methoxymethoxy)-2,3-diphenylindolizine-7-carbonitrile (IC50: 0.031 mM) [Glycine max]; 1-(methoxymethoxy)-2,3-diphenylindolizine-7-carbonitrile (IC50: 0.075 mM) [Oryctolagus cuniculus]; 1-acetyl-2,3-diphenylindolizine-7-carbonitrile (IC50: 0.023 mM) [Glycine max]; 1-acetyl-2,3-diphenylindolizine-7-carbonitrile (IC50: 0.044 mM) [Oryctolagus cuniculus]; 1-benzoyl-2,3-diphenylindolizine-7-carbonitrile (IC50: 0.023 mM) [Glycine max]; 1-benzoyl-2,3-diphenylindolizine-7-carbonitrile (IC50: 0.043 mM) [Oryctolagus cuniculus]; 1-benzyl-2,3-diphenylindolizine-7-carbonitrile (IC50: 0.027 mM) [Glycine max]; 1-benzyloxymethoxy-2,3-diphenyl-7-indolizinecarbonitrile (IC50: 0.027 mM) [Glycine max]; 1-benzyloxymethoxy-2,3-diphenyl-7-indolizinecarbonitrile (IC50: 0.039 mM) [Oryctolagus cuniculus]; 1-formyl-2,3-diphenylindolizine-7-carbonitrile (IC50: 0.029 mM) [Glycine max]; 1-formyl-2,3-diphenylindolizine-7-carbonitrile (IC50: 0.061 mM) [Oryctolagus cuniculus]; 1-methoxy-2,3-diphenylindolizine-7-carbonitrile (IC50: 0.033 mM) [Glycine max]; 1-methoxy-2,3-diphenylindolizine-7-carbonitrile (IC50: 0.077 mM) [Oryctolagus cuniculus]; 1-methyl-2,3-diphenylindolizine-7-carbonitrile (IC50: 0.027 mM) [Glycine max]; 1-methyl-2,3-diphenylindolizine-7-carbonitrile (IC50: 0.046 mM) [Oryctolagus cuniculus]; 1-phenylmethoxy-2,3-diphenyl-7-indolizinecarbonitrile (IC50: 0.031 mM) [Glycine max]; 1-[(4-Chloro-phenyl)-hydroxy-methyl]-2,3-diphenyl-indolizine-7-carbonitrile (IC50: 0.023 mM) [Glycine max]; 1-[Hydroxy-(4-methoxy-phenyl)-methyl]-2,3-diphenyl-indolizine-7-carbonitrile (IC50: 0.017 mM) [Glycine max]; 2,3-diphenyl-1-(2-thienyl)indolizine-7-carbonitrile (IC50: 0.02 mM) [Glycine max]; 2,3-diphenyl-1-(3-thienyl)indolizine-7-carbonitrile (IC50: 0.019 mM) [Glycine max]; 2,3-diphenylindolizine-7-carbonitrile (IC50: 0.03 mM) [Glycine max]; 2,3-diphenylindolizine-7-carbonitrile (IC50: 0.051 mM) [Oryctolagus cuniculus]
Inhibitors (-): 5-(methoxymethoxy)-6,7-diphenylpyrrolo[1,2-b]pyridazine (IC50: 0.032 mM) [Glycine max]; 5-(methoxymethoxy)-6,7-diphenylpyrrolo[1,2-b]pyridazine (IC50: 0.059 mM) [Oryctolagus cuniculus]; 5-ethoxy-6,7-diphenylpyrrolo[1,2-b]pyridazine (IC50: 0.028 mM) [Glycine max]; 5-methoxy-6,7-diphenylpyrrolo[1,2-b]pyridazine (IC50: 0.029 mM) [Glycine max]; 5-methoxy-6,7-diphenylpyrrolo[1,2-b]pyridazine (IC50: 0.059 mM) [Oryctolagus cuniculus]; 6,7-diphenylpyrrolo[1,2-b]pyridazin-5-yl trifluoromethanesulfonate (IC50: 0.043 mM) [Glycine max]; 7-cyano-2,3-diphenylindolizin-1-yl 2-methoxybenzoate (IC50: 0.03 mM) [Glycine max]; 7-cyano-2,3-diphenylindolizin-1-yl 3-methoxybenzoate (IC50: 0.028 mM) [Glycine max]; 7-cyano-2,3-diphenylindolizin-1-yl 4-methoxybenzoate (IC50: 0.028 mM) [Glycine max]; 7-cyano-2,3-diphenylindolizin-1-yl trifluoromethanesulfonate (IC50: 0.046 mM) [Glycine max]; 7-cyano-2,3-diphenylindolizin-1-yl trifluoromethanesulfonate (IC50: 0.059 mM) [Oryctolagus cuniculus]; Toluene-4-sulfonic acid 6,7-diphenyl-pyrrolo[1,2-b]pyridazin-5-yl ester (IC50: 0.017 mM) [Glycine max]; Toluene-4-sulfonic acid 6,7-diphenyl-pyrrolo[1,2-b]pyridazin-5-yl ester (IC50: 0.028 mM) [Oryctolagus cuniculus]; toluene-4-sulfonic acid 7-cyano-2,3-diphenyl-indolizin-1-yl ester (IC50: 0.017mM) [Glycine max]; toluene-4-sulfonic acid 7-cyano-2,3-diphenyl-indolizin-1-yl ester (IC50: 0.025 mM) [Oryctolagus cuniculus]
IC50: 0.017 mM for Toluene-4-sulfonic acid 6,7-diphenyl-pyrrolo[1,2-b]pyridazin-5-yl ester (IC50: 0.017 mM) [Glycine max]; 0.017 mM for 1-(1-Hydroxy-1-phenyl-ethyl)-2,3-diphenyl-indolizine-7-carbonitrile (IC50: 0.017 mM) [Glycine max]; 0.017 mM for 1-[Hydroxy-(4-methoxy-phenyl)-methyl]-2,3-diphenyl-indolizine-7-carbonitrile (IC50: 0.017 mM) [Glycine max]; 0.017 mM for toluene-4-sulfonic acid 7-cyano-2,3-diphenyl-indolizin-1-yl ester (IC50: 0.017mM) [Glycine max]; 0.019 mM for 2,3-diphenyl-1-(3-thienyl)indolizine-7-carbonitrile (IC50: 0.019 mM) [Glycine max]; 0.02 mM for 1-(4-Methoxy-phenyl)-2,3-diphenyl-indolizine-7-carbonitrile (IC50: 0.02 mM) [Glycine max]; 0.02 mM for 1-(3-Methoxy-phenyl)-2,3-diphenyl-indolizine-7-carbonitrile (IC50: 0.02 mM) [Glycine max]; 0.02 mM for 1-(2-Methoxy-phenyl)-2,3-diphenyl-indolizine-7-carbonitrile (IC50: 0.02 mM) [Glycine max]; 0.02 mM for 2,3-diphenyl-1-(2-thienyl)indolizine-7-carbonitrile (IC50: 0.02 mM) [Glycine max]; 0.021 mM for 1-(Methoxy-phenyl-methyl)-2,3-diphenyl-indolizine-7-carbonitrile (IC50: 0.021 mM) [Glycine max]; 0.022 mM for 1-(Hydroxy-p-tolyl-methyl)-2,3-diphenyl-indolizine-7-carbonitrile (IC50: 0.022 mM) [Glycine max]; 0.023 mM for 1-acetyl-2,3-diphenylindolizine-7-carbonitrile (IC50: 0.023 mM) [Glycine max]; 0.023 mM for 1-benzoyl-2,3-diphenylindolizine-7-carbonitrile (IC50: 0.023 mM) [Glycine max]; 0.023 mM for 1-[(4-Chloro-phenyl)-hydroxy-methyl]-2,3-diphenyl-indolizine-7-carbonitrile (IC50: 0.023 mM) [Glycine max]; 0.023 mM for 1-(Cyclohexyl-hydroxy-methyl)-2,3-diphenyl-indolizine-7-carbonitrile (IC50: 0.023 mM) [Glycine max]; 0.024 mM for 1-(2-furyl)-2,3-diphenylindolizine-7-carbonitrile (IC50: 0.024 mM) [Glycine max]; 0.025 mM for toluene-4-sulfonic acid 7-cyano-2,3-diphenyl-indolizin-1-yl ester (IC50: 0.025 mM) [Oryctolagus cuniculus]; 0.026 mM for 1-(1-hydroxyethyl)-2,3-diphenylindolizine-7-carbonitrile (IC50: 0.026 mM) [Glycine max]; 0.026 mM for 1-(hydroxymethyl)-2,3-diphenyl-7-indolizinecarbonitrile (IC50: 0.026 mM) [Glycine max]; 0.027 mM for 1-methyl-2,3-diphenylindolizine-7-carbonitrile (IC50: 0.027 mM) [Glycine max]; 0.027 mM for 1-benzyloxymethoxy-2,3-diphenyl-7-indolizinecarbonitrile (IC50: 0.027 mM) [Glycine max]; 0.027 mM for 1-benzyl-2,3-diphenylindolizine-7-carbonitrile (IC50: 0.027 mM) [Glycine max]; 0.028 mM for Toluene-4-sulfonic acid 6,7-diphenyl-pyrrolo[1,2-b]pyridazin-5-yl ester (IC50: 0.028 mM) [Oryctolagus cuniculus]; 0.028 mM for 1,2,3-triphenylindolizine-7-carbonitrile (IC50: 0.028 mM) [Glycine max]; 0.028 mM for 5-ethoxy-6,7-diphenylpyrrolo[1,2-b]pyridazine (IC50: 0.028 mM) [Glycine max]; 0.028 mM for 7-cyano-2,3-diphenylindolizin-1-yl 4-methoxybenzoate (IC50: 0.028 mM) [Glycine max]; 0.028 mM for 7-cyano-2,3-diphenylindolizin-1-yl 3-methoxybenzoate (IC50: 0.028 mM) [Glycine max]; 0.029 mM for 1-formyl-2,3-diphenylindolizine-7-carbonitrile (IC50: 0.029 mM) [Glycine max]; 0.029 mM for 5-methoxy-6,7-diphenylpyrrolo[1,2-b]pyridazine (IC50: 0.029 mM) [Glycine max]; 0.029 mM for 1-(2-methoxyphenyl)methoxy-2,3-diphenyl-7-indolizinecarbonitrile (IC50: 0.029 mM) [Glycine max]; 0.03 mM for 2,3-diphenylindolizine-7-carbonitrile (IC50: 0.03 mM) [Glycine max]; 0.03 mM for 7-cyano-2,3-diphenylindolizin-1-yl 2-methoxybenzoate (IC50: 0.03 mM) [Glycine max]; 0.031 mM for 1-(methoxymethoxy)-2,3-diphenylindolizine-7-carbonitrile (IC50: 0.031 mM) [Glycine max]; 0.031 mM for 1-phenylmethoxy-2,3-diphenyl-7-indolizinecarbonitrile (IC50: 0.031 mM) [Glycine max]; 0.031 mM for 1-(4-chlorophenyl)methoxy-2,3-diphenyl-7-indolizinecarbonitrile (IC50: 0.031 mM) [Glycine max]; 0.031 mM for 1-(3-chlorophenyl)methoxy-2,3-diphenyl-7-indolizinecarbonitrile (IC50: 0.031 mM) [Glycine max]; 0.031 mM for 1-(1,3-dibenzyloxy-2-propyloxy)methoxy-2,3-diphenyl-7-indolizinecarbonitrile (IC50: 0.031 mM) [Glycine max]; 0.032 mM for 5-(methoxymethoxy)-6,7-diphenylpyrrolo[1,2-b]pyridazine (IC50: 0.032 mM) [Glycine max]; 0.032 mM for 1-(4-methoxyphenyl)methoxy-2,3-diphenyl-7-indolizinecarbonitrile (IC50: 0.032 mM) [Glycine max]
IC50: 0.033 mM for 1-methoxy-2,3-diphenylindolizine-7-carbonitrile (IC50: 0.033 mM) [Glycine max]; 0.034 mM for 1-(hydroxymethyl)-2,3-diphenylindolizine-7-carbonitrile (IC50: 0.034 mM) [Oryctolagus cuniculus]; 0.035 mM for 1-(Hydroxy-phenyl-methyl)-2,3-diphenyl-indolizine-7-carbonitrile (IC50: 0.035 mM) [Glycine max]; 0.035 mM for 1-(4-fluorophenyl)methoxy-2,3-diphenyl-7-indolizinecarbonitrile (IC50: 0.035 mM) [Glycine max]; 0.037 mM for 1-(4-methylphenyl)methoxy-2,3-diphenyl-7-indolizinecarbonitrile (IC50: 0.037 mM) [Glycine max]; 0.037 mM for 1-(4-Methoxy-phenyl)-2,3-diphenyl-indolizine-7-carbonitrile (IC50: 0.037mM) [Oryctolagus cuniculus]; 0.039 mM for 1-benzyloxymethoxy-2,3-diphenyl-7-indolizinecarbonitrile (IC50: 0.039 mM) [Oryctolagus cuniculus]; 0.043 mM for 1-benzoyl-2,3-diphenylindolizine-7-carbonitrile (IC50: 0.043 mM) [Oryctolagus cuniculus]; 0.043 mM for 6,7-diphenylpyrrolo[1,2-b]pyridazin-5-yl trifluoromethanesulfonate (IC50: 0.043 mM) [Glycine max]; 0.044 mM for 1-acetyl-2,3-diphenylindolizine-7-carbonitrile (IC50: 0.044 mM) [Oryctolagus cuniculus]; 0.046 mM for 7-cyano-2,3-diphenylindolizin-1-yl trifluoromethanesulfonate (IC50: 0.046 mM) [Glycine max]; 0.046 mM for 1-methyl-2,3-diphenylindolizine-7-carbonitrile (IC50: 0.046 mM) [Oryctolagus cuniculus]; 0.048 mM for 1-(Hydroxy-phenyl-methyl)-2,3-diphenyl-indolizine-7-carbonitrile (IC50: 0.048 mM) [Oryctolagus cuniculus]; 0.051 mM for 2,3-diphenylindolizine-7-carbonitrile (IC50: 0.051 mM) [Oryctolagus cuniculus]; 0.059 mM for 7-cyano-2,3-diphenylindolizin-1-yl trifluoromethanesulfonate (IC50: 0.059 mM) [Oryctolagus cuniculus]; 0.059 mM for 5-methoxy-6,7-diphenylpyrrolo[1,2-b]pyridazine (IC50: 0.059 mM) [Oryctolagus cuniculus]; 0.059 mM for 5-(methoxymethoxy)-6,7-diphenylpyrrolo[1,2-b]pyridazine (IC50: 0.059 mM) [Oryctolagus cuniculus]; 0.061 mM for 1-formyl-2,3-diphenylindolizine-7-carbonitrile (IC50: 0.061 mM) [Oryctolagus cuniculus]; 0.075 mM for 1-(methoxymethoxy)-2,3-diphenylindolizine-7-carbonitrile (IC50: 0.075 mM) [Oryctolagus cuniculus]; 0.077 mM for 1-methoxy-2,3-diphenylindolizine-7-carbonitrile (IC50: 0.077 mM) [Oryctolagus cuniculus]
Source tissue: reticulocyte [Oryctolagus cuniculus]

Teklu, S.; Gundersen, L.L.; Larsen, T.; Malterud, K.E.; Rise, F. Indolizine 1-sulfonates as potent inhibitors of 15-lipoxygenase from soybeans (2005), Bioorg. Med. Chem., 13, 3127-3139.
Organisms: Glycine max
Inhibitors (-): 1-(((2,4,6-trimethylphenyl)sulfonyl)oxy)-2,3-diphenyl-7-indolizinecarbonitrile (IC50: 0.017 mM); 1-(((2,4-dimethoxyphenyl)sulfonyl)oxy)-2,3-diphenyl-7-indolizinecarbonitrile (IC50: 0.027 mM); 1-(((2,5-dimethoxyphenyl)sulfonyl)oxy)-2,3-diphenyl-7-indolizinecarbonitrile (IC50: 0.015 mM); 1-(((2-methyl)ethylsulfonyl)oxy)-2,3-diphenyl-7-indolizinecarbonitrile (IC50: 0.042 mM); 1-(((2-methyl)sulfonyl)oxy)-2,3-diphenyl-7-indolizinecarbonitrile (IC50: 0.022 mM); 1-(((2-thienyl)sulfonyl)oxy)-2,3-diphenyl-7-indolizinecarbonitrile (IC50: 0.021 mM); 1-(((3,4-dimethoxyphenyl)sulfonyl)oxy)-2,3-diphenyl-7-indolizinecarbonitrile (IC50: 0.019 mM); 1-(((3-thienyl)sulfonyl)oxy)-2,3-diphenyl-7-indolizinecarbonitrile (IC50: 0.023 mM); 1-(((4-(2-methylethyl)phenl)sulfonyl)oxy)-2,3-diphenyl-7-indolizinecarbonitrile (IC50: 0.016 mM); 1-(((4-chlorophenyl)sulfonyl)oxy)-2,3-diphenyl-7-indolizinecarbonitrile (IC50: 0.022 mM); 1-(((4-methoxyphenyl)sulfonyl)oxy)-2,3-bis(4-methylphenyl)-7-indolizinecarbonitrile (IC50: 0.025 mM); 1-(((4-methoxyphenyl)sulfonyl)oxy)-2,3-diphenyl-7-indolizinecarbonitrile (IC50: 0.025 mM); 1-(((4-methylphenyl)sulfonyl)oxy)-2,3-bis(4-chlorophenyl)-7-indolizinecarbonitrile (IC50: 0.2 mM); 1-(((4-methylphenyl)sulfonyl)oxy)-2,3-bis(4-fluorophenyl)-7-indolizinecarbonitrile (IC50: 0.22 mM); 1-(((4-methylphenyl)sulfonyl)oxy)-2,3-bis(4-methoxyphenyl)-7-indolizinecarbonitrile (IC50: 0.024 mM); 1-(((4-methylphenyl)sulfonyl)oxy)-2,3-bis(4-methylphenyl)-7-indolizinecarbonitrile (IC50: 0.2 mM); 1-(((4-methylphenyl)sulfonyl)oxy)-2,3-dibutyl-7-indolizinecarbonitrile (IC50: 0.03 mM); 1-(((4-methylphenyl)sulfonyl)oxy)-2,3-diethyl-7-indolizinecarbonitrile (IC50: 0.029 mM); 1-(((4-methylphenyl)sulfonyl)oxy)-2,3-diphenyl-7-indolizinecarboxaldehyde (IC50: 0.02 mM); 1-(((4-methylphenyl)sulfonyl)oxy)-2,3-diphenyl-7-indolizinylethanone (IC50: 0.023 mM); 1-(((4-methysulfonyllphenyl)sulfonyl)oxy)-2,3-diphenyl-7-indolizinecarbonitrile (IC50: 0.024 mM); 1-(((4-trifluoromethylphenyl)sulfonyl)oxy)-2,3-diphenyl-7-indolizinecarbonitrile (IC50: 0.023 mM); 1-((4-methylphenyl)sulfonyl)2,3-diphenyl-7-indolizinecarbonitrile (IC50: 0.029 mM); 1-((butylsulfonyl)oxy)-2,3-diphenyl-7-indolizinecarbonitrile (IC50: 0.028 mM); 1-((methylsulfonyl)oxy)-2,3-diphenyl-7-indolizine-carbonitrile (IC50: 0.022 mM); 1-((N,N-dimethylaminosulfonyl)oxy)-2,3-diphenyl-7-indolizinecarbonitrile (IC50: 0.025 mM); 1-((phenylsulfonyl)oxy)-2,3-diphenyl-7-indolizinecarbonitrile (IC50: 0.024 mM); 2,3-bis(4-chlorophenyl)-7-indolizinecarbonitrile (IC50: 0.033 mM); 2,3-bis(4-fluorophenyl)-7-indolizinecarbonitrile (IC50: 0.03 mM); 2,3-bis(4-methylphenyl)-7-indolizinecarbonitrile (IC50: 0.027 mM); 2,3-diphenyl-1-indolizinol tosylate (IC50: 0.025 mM); 6,7-diphenylpyrrolo[1,2-a]pyrimidin-8-ol tosylate (IC50: 0.015 mM); 6,7-diphenylpyrrolo[1,2-c]pyrimidin-5-ol tosylate (IC50: 0.022 mM); 7-(1,1-dimethylethyl)-2,3-diphenyl-1-indolizinol tosylate (IC50: 0.022 mM)
IC50: 0.015 mM for 1-(((2,5-dimethoxyphenyl)sulfonyl)oxy)-2,3-diphenyl-7-indolizinecarbonitrile (IC50: 0.015 mM); 0.015 mM for 6,7-diphenylpyrrolo[1,2-a]pyrimidin-8-ol tosylate (IC50: 0.015 mM); 0.016 mM for 1-(((4-(2-methylethyl)phenl)sulfonyl)oxy)-2,3-diphenyl-7-indolizinecarbonitrile (IC50: 0.016 mM); 0.017 mM for 1-(((2,4,6-trimethylphenyl)sulfonyl)oxy)-2,3-diphenyl-7-indolizinecarbonitrile (IC50: 0.017 mM); 0.019 mM for 1-(((3,4-dimethoxyphenyl)sulfonyl)oxy)-2,3-diphenyl-7-indolizinecarbonitrile (IC50: 0.019 mM); 0.02 mM for 1-(((4-methylphenyl)sulfonyl)oxy)-2,3-diphenyl-7-indolizinecarboxaldehyde (IC50: 0.02 mM); 0.021 mM for 1-(((2-thienyl)sulfonyl)oxy)-2,3-diphenyl-7-indolizinecarbonitrile (IC50: 0.021 mM); 0.022 mM for 7-(1,1-dimethylethyl)-2,3-diphenyl-1-indolizinol tosylate (IC50: 0.022 mM); 0.022 mM for 1-((methylsulfonyl)oxy)-2,3-diphenyl-7-indolizine-carbonitrile (IC50: 0.022 mM); 0.022 mM for 1-(((2-methyl)sulfonyl)oxy)-2,3-diphenyl-7-indolizinecarbonitrile (IC50: 0.022 mM); 0.022 mM for 1-(((4-chlorophenyl)sulfonyl)oxy)-2,3-diphenyl-7-indolizinecarbonitrile (IC50: 0.022 mM); 0.022 mM for 6,7-diphenylpyrrolo[1,2-c]pyrimidin-5-ol tosylate (IC50: 0.022 mM); 0.023 mM for 1-(((4-methylphenyl)sulfonyl)oxy)-2,3-diphenyl-7-indolizinylethanone (IC50: 0.023 mM); 0.023 mM for 1-(((3-thienyl)sulfonyl)oxy)-2,3-diphenyl-7-indolizinecarbonitrile (IC50: 0.023 mM); 0.023 mM for 1-(((4-trifluoromethylphenyl)sulfonyl)oxy)-2,3-diphenyl-7-indolizinecarbonitrile (IC50: 0.023 mM); 0.024 mM for 1-(((4-methylphenyl)sulfonyl)oxy)-2,3-bis(4-methoxyphenyl)-7-indolizinecarbonitrile (IC50: 0.024 mM); 0.024 mM for 1-((phenylsulfonyl)oxy)-2,3-diphenyl-7-indolizinecarbonitrile (IC50: 0.024 mM); 0.024 mM for 1-(((4-methysulfonyllphenyl)sulfonyl)oxy)-2,3-diphenyl-7-indolizinecarbonitrile (IC50: 0.024 mM); 0.025 mM for 2,3-diphenyl-1-indolizinol tosylate (IC50: 0.025 mM); 0.025 mM for 1-((N,N-dimethylaminosulfonyl)oxy)-2,3-diphenyl-7-indolizinecarbonitrile (IC50: 0.025 mM); 0.025 mM for 1-(((4-methoxyphenyl)sulfonyl)oxy)-2,3-diphenyl-7-indolizinecarbonitrile (IC50: 0.025 mM); 0.025 mM for 1-(((4-methoxyphenyl)sulfonyl)oxy)-2,3-bis(4-methylphenyl)-7-indolizinecarbonitrile (IC50: 0.025 mM); 0.027 mM for 1-(((2,4-dimethoxyphenyl)sulfonyl)oxy)-2,3-diphenyl-7-indolizinecarbonitrile (IC50: 0.027 mM); 0.027 mM for 2,3-bis(4-methylphenyl)-7-indolizinecarbonitrile (IC50: 0.027 mM); 0.028 mM for 1-((butylsulfonyl)oxy)-2,3-diphenyl-7-indolizinecarbonitrile (IC50: 0.028 mM); 0.029 mM for 1-(((4-methylphenyl)sulfonyl)oxy)-2,3-diethyl-7-indolizinecarbonitrile (IC50: 0.029 mM); 0.029 mM for 1-((4-methylphenyl)sulfonyl)2,3-diphenyl-7-indolizinecarbonitrile (IC50: 0.029 mM); 0.03 mM for 1-(((4-methylphenyl)sulfonyl)oxy)-2,3-dibutyl-7-indolizinecarbonitrile (IC50: 0.03 mM); 0.03 mM for 2,3-bis(4-fluorophenyl)-7-indolizinecarbonitrile (IC50: 0.03 mM); 0.033 mM for 2,3-bis(4-chlorophenyl)-7-indolizinecarbonitrile (IC50: 0.033 mM); 0.042 mM for 1-(((2-methyl)ethylsulfonyl)oxy)-2,3-diphenyl-7-indolizinecarbonitrile (IC50: 0.042 mM); 0.2 mM for 1-(((4-methylphenyl)sulfonyl)oxy)-2,3-bis(4-chlorophenyl)-7-indolizinecarbonitrile (IC50: 0.2 mM); 0.2 mM for 1-(((4-methylphenyl)sulfonyl)oxy)-2,3-bis(4-methylphenyl)-7-indolizinecarbonitrile (IC50: 0.2 mM); 0.22 mM for 1-(((4-methylphenyl)sulfonyl)oxy)-2,3-bis(4-fluorophenyl)-7-indolizinecarbonitrile (IC50: 0.22 mM)

Zhu, D.; Medhora, M.; Campbell, W.B.; Spitzbarth, N.; Baker, J.E.; Jacobs, E.R. Chronic hypoxia activates lung 15-lipoxygenase, which catalyzes production of 15-HETE and enhances constriction in neonatal rabbit pulmonary arteries (2003), Circ. Res., 92, 992-1000.
Organisms: Oryctolagus cuniculus
Natural substrates and products: activation of the enzyme at the protein and product levels and increased sensitivity to constriction of pulmonary arteries by the product 15S-hydroperoxy-5Z,8Z,11Z,13E-eicosatetraenoic acid may contribute to pulmonary hypoxic vasoconstriction in neonatal rabbits

Chang, M.S.; Schneider, C.; Roberts, R.L.; Shappell, S.B.; Haselton, F.R.; Boeglin, W.E.; Brash, A.R. Detection and subcellular localization of two 15S-lipoxygenases in human cornea (2005), Invest. Ophthalmol. Vis. Sci., 46, 849-856.
Organisms: Homo sapiens
Substrates and products: arachidonic acid + O2 -> 15S-hydroperoxy-5Z,8Z,11Z,13E-eicosatetraenoic acid
Localisation: cytoplasm (15-LOX-1 is only detected in); cytoplasm (15-LOX-2 is expressed in both the cytoplasm and the nucleus); nucleus (15-LOX-2 is expressed in both the cytoplasm and the nucleus)
Source tissue: cornea; cornea (15-LOX-2 is the predominant isoform in cytoplasm)

Bhatia, B.; Maldonado, C.J.; Tang, S.; Chandra, D.; Klein, R.D.; Chopra, D.; Shappell, S.B.; Yang, P.; Newman, R.A.; Tang, D.G. Subcellular localization and tumor-suppressive functions of 15-lipoxygenase 2 (15-LOX2) and its splice variants (2003), J. Biol. Chem., 278, 25091-25100.
Organisms: Homo sapiens
Natural substrates and products: 15-LOX2 and 15-LOX2sv-b suppress prostate tumor development, and the tumor-suppressive functions apparently do not necessarily depend on arachidonic acid-metabolizing activity and nuclear localization
Localisation: nucleus (the 15-LOX2 clones express 15-LOX2 in the nuclei and possess robust enzymatic activity, whereas 15-LOX2sc-b clones show neither nuclear protein localization nor arachidonic acid-metabolizing activity)
Source tissue: prostate gland
Cloning: Pca cell clones stably expressing 15-LOX2 or splice variant 15-LOX2sc-b are estabilished. The 15-LOX2 clones express 15-LOX2 in the nuclei and possess robust enzymatic activity, whereas 15-LOX2sc-b clones show neither nuclear protein localization nor arachidonic acid-metabolizing activity

Walther, M.; Wiesner, R.; Kuhn, H. Investigations into calcium-dependent membrane association of 15-lipoxygenase-1. Mechanistic roles of surface-exposed hydrophobic amino acids and calcium (2004), J. Biol. Chem., 279, 3717-3725.
Organisms: Oryctolagus cuniculus
Substrates and products: arachidonic acid + O2 -> (15S)-hydroperoxy-(5Z,8Z,11Z,13E)-eicosatetraenoic acid + (12S,5Z,8Z,10E,14Z)-12-hydroperoxyeicosa-5,8,10,14-tetraenoic acid (product: the ratio of (15S)-hydroperoxy-(5Z,8Z,11Z,13E)-eicosatetraenoic acid to (12S)-hydroperoxy-(5Z,8Z,11Z,13E)-eicosatetraenoic acid is 20 for the wild-type enzyme)
Metals and ions: Ca2+ (at 0.005-0.05 mM is required for efficient membrane binding)
Localisation: membrane (the enzyme associates to biomembranes primarily via hydrophobic interactions between surface-exposed apolar amino acid side chains and membrane lipids. Calcium supports membrane binding probably by forming salt bridges between the negatively charged head groups of membrane phospholipids and acidic surface amino acids of the membrane)
Variants: F412E (mutation slightly impairs membrane binding, mutant enzyme shows 29% of the arachidonic acid oxygenase activity of the wild-type enzyme); F70H (mutation impairs membrane binding, mutant enzyme shows 53% of the arachidonic acid oxygenase activity of the wild-type enzyme); L195E (mutation impairs membrane binding, mutant enzyme shows 42% of the arachidonic acid oxygenase activity of the wild-type enzyme); L71K (mutation impairs membrane binding, mutant enzyme shows 50% of the arachidonic acid oxygenase activity of the wild-type enzyme); W181E (mutation strongly impairs membrane binding, mutant enzyme shows 34% of the arachidonic acid oxygenase activity of the wild-type enzyme); Y15E (mutation impairs membrane binding, mutant enzyme shows 61% of the arachidonic acid oxygenase activity of the wild-type enzyme); Y292E (mutation slightly impairs membrane binding, mutant enzyme shows 112% of the arachidonic acid oxygenase activity of the wild-type enzyme)
Cloning: expression in Escherichia coli

Segraves, E.N.; Shah, R.R.; Segraves, N.L.; Johnson, T.A.; Whitman, S.; Sui, J.K.; Kenyon, V.A.; Cichewicz, R.H.; Crews, P.; Holman, T.R. Probing the activity differences of simple and complex brominated aryl compounds against 15-soybean, 15-human, and 12-human lipoxygenase (2004), J. Med. Chem., 47, 4060-4065.
Organisms: Glycine max, Homo sapiens
Substrates and products: linoleic acid + O2 -> 13-hydroperoxy-(9Z,11E)-linoleic acid [Homo sapiens, Glycine max]
Inhibitors (-): 2,3,4,5-tetrabromo-6-(2,4-dibromophenoxy)phenol (IC50: 0.007 mM) [Glycine max]; 2,3,4,5-tetrabromo-6-(2,4-dibromophenoxy)phenol (IC50: 0.0018 mM) [Homo sapiens]; 2,3,4,5-tetrabromo-6-(3,5-dibromo-2-hydroxyphenoxy)phenol (IC50: 0.00079 mM) [Homo sapiens]; 2,3,5-tribromo-6-(3,5-dibromo-2-hydroxyphenoxy)phenol (IC50: 0.0022 mM) [Homo sapiens]; 2,4-dibromo-6-(2,4-dibromo-6-methoxyphenoxy)phenol (IC50: 0.01 mM) [Homo sapiens]; 2,4-Dibromophenol (IC50: 0.034 mM) [Homo sapiens]; 2,6-dibromo-4-[1-(3-bromo-4-hydroxyphenyl)-1-methylethyl]phenol (IC50: 0.005 mM) [Homo sapiens]; 3,4,6,8-tetrabromooxanthren-1-ol (IC50: 0.0009 mM) [Homo sapiens]; 3,4,6-tribromo-2-(2,4-dibromophenoxy)phenol (IC50: 0.009 mM) [Glycine max]; 3,4,6-tribromo-2-(2,4-dibromophenoxy)phenol (IC50: 0.005 mM) [Homo sapiens]; 3,4-dibromo-2-(5-bromo-2-hydroxyphenoxy)phenol (IC50: 0.011 mM) [Homo sapiens]; 3,6,8-tribromooxanthren-1-ol (IC50: 0.0008 mM) [Homo sapiens]; 3-[3-bromo-5-(2,6-dibromo-4-{2-[2-(3-bromo-4-hydroxy-phenyl)-ethylcarbamoyl]-2-[(E)-hydroxyimino]-ethyl}-phenoxy)-4-methyl-phenyl]-N-[(E)-2-(3,5-dibromo-4-hydroxy-phenyl)-vinyl]-2-[(E)-hydroxyimino]-propionamide (IC50: 0.059 mM) [Glycine max, Homo sapiens]; 4,4'-propane-2,2-diylbis(2,6-dibromophenol) (IC50: 0.004 mM) [Homo sapiens]; 4-Bromophenol (IC50: 0.048 mM) [Glycine max]; 4-Bromophenol (IC50: 0.055 mM) [Homo sapiens]; bestatin (IC50: 0.027 mM) [Glycine max]; bestatin 7 (IC50: 0.027 mM) [Homo sapiens]; IC50 above 0.1 mM: compound 1a, compound 1b, compound 1d, compound 1e, compound 1g [Homo sapiens]; nordihydroguaiaretic acid (IC50: 0.0018 mM) [Glycine max]; nordihydroguaiaretic acid (IC50: 0.00011 mM) [Homo sapiens]
IC50: 0.00011 mM for nordihydroguaiaretic acid (IC50: 0.00011 mM) [Homo sapiens]; 0.00079 mM for 2,3,4,5-tetrabromo-6-(3,5-dibromo-2-hydroxyphenoxy)phenol (IC50: 0.00079 mM) [Homo sapiens]; 0.0008 mM for 3,6,8-tribromooxanthren-1-ol (IC50: 0.0008 mM) [Homo sapiens]; 0.0009 mM for 3,4,6,8-tetrabromooxanthren-1-ol (IC50: 0.0009 mM) [Homo sapiens]; 0.0018 mM for nordihydroguaiaretic acid (IC50: 0.0018 mM) [Glycine max]; 0.0018 mM for 2,3,4,5-tetrabromo-6-(2,4-dibromophenoxy)phenol (IC50: 0.0018 mM) [Homo sapiens]; 0.0022 mM for 2,3,5-tribromo-6-(3,5-dibromo-2-hydroxyphenoxy)phenol (IC50: 0.0022 mM) [Homo sapiens]; 0.004 mM for 4,4'-propane-2,2-diylbis(2,6-dibromophenol) (IC50: 0.004 mM) [Homo sapiens]; 0.005 mM for 3,4,6-tribromo-2-(2,4-dibromophenoxy)phenol (IC50: 0.005 mM) [Homo sapiens]; 0.005 mM for 2,6-dibromo-4-[1-(3-bromo-4-hydroxyphenyl)-1-methylethyl]phenol (IC50: 0.005 mM) [Homo sapiens]; 0.007 mM for 2,3,4,5-tetrabromo-6-(2,4-dibromophenoxy)phenol (IC50: 0.007 mM) [Glycine max]; 0.009 mM for 3,4,6-tribromo-2-(2,4-dibromophenoxy)phenol (IC50: 0.009 mM) [Glycine max]; 0.01 mM for 2,4-dibromo-6-(2,4-dibromo-6-methoxyphenoxy)phenol (IC50: 0.01 mM) [Homo sapiens]; 0.011 mM for 3,4-dibromo-2-(5-bromo-2-hydroxyphenoxy)phenol (IC50: 0.011 mM) [Homo sapiens]; 0.027 mM for bestatin (IC50: 0.027 mM) [Glycine max]; 0.027 mM for bestatin 7 (IC50: 0.027 mM) [Homo sapiens]; 0.034 mM for 2,4-Dibromophenol (IC50: 0.034 mM) [Homo sapiens]; 0.048 mM for 4-Bromophenol (IC50: 0.048 mM) [Glycine max]; 0.055 mM for 4-Bromophenol (IC50: 0.055 mM) [Homo sapiens]; 0.059 mM for 3-[3-bromo-5-(2,6-dibromo-4-{2-[2-(3-bromo-4-hydroxy-phenyl)-ethylcarbamoyl]-2-[(E)-hydroxyimino]-ethyl}-phenoxy)-4-methyl-phenyl]-N-[(E)-2-(3,5-dibromo-4-hydroxy-phenyl)-vinyl]-2-[(E)-hydroxyimino]-propionamide (IC50: 0.059 mM) [Homo sapiens, Glycine max]; 0.1 mM (IC50 above 0.1 mM: compound 1a, compound 1b, compound 1d, compound 1e, compound 1g) [Homo sapiens]
Source tissue: reticulocyte [Homo sapiens]

Enzyme: EC 1.13.11.33: arachidonate 15-lipoxygenase.
Ivanov 2004, Protein: ALOX15 (P12530)
Ivanov 2004, Names used: 15-lipoxygenase 1; 15-LOX
Gundersen 2003, Names used: 15-lipoxygenase [Oryctolagus cuniculus, Glycine max]; 15-LO [Oryctolagus cuniculus, Glycine max]
Teklu 2005, Names used: 15-LO
Zhu 2003, Names used: 15-LO
Chang 2005, Names used: 15-LOX-1; 15-LOX-2
Bhatia 2003, Names used: 15-lipoxygenase 2; 15-LOX2
Walther 2004, Names used: 15-LOX
Segraves 2004, Names used: 15-hLO [Homo sapiens]; 15-LO [Homo sapiens, Glycine max]; 15-sLO [Glycine max]